A lipid-related gene of Danio rerio (LIPID MAPS Proteome Database).

Similarity: Contains longin domain.
Similarity: Contains v-SNARE coiled-coil homology domain.
GO process: vesicle-mediated transport (IEA)
GO component: integral component of membrane (IEA)
Domains: Longin_dom; Longin-like domain; Synaptobrevin

Together, these records describe ykt6, YKT6 v-SNARE homolog (S. cerevisiae) (Danio rerio).